CDK10 (cyclin-dependent kinase 10)
Signalling relations curated in SPIKE. Organism: Homo sapiens.

Member of: CDKs (family)